Organism: Bifidobacterium animalis subsp. lactis AD011
Source: RegPrecise 3
Regulator type: Transcription factor
Regulation mode: repressor
Size: 4 genes in 3 operons
Method: comparative genomics reconstruction; positions are relative to the first gene's start codon

Regulated operons:
Operon znuA
  Site: TATTGAGAACGATTCTCACTT at -100 (score 6.2)
  znuA (BLA_0332): Zinc ABC transporter, periplasmic-binding protein ZnuA
Operon znuC-znuB
  Site: TATTGAGAATGATTGTCAATA at -100 (score 6.7)
  znuC (BLA_1501): Zinc ABC transporter, ATP-binding protein ZnuC
  znuB (BLA_1502): Zinc ABC transporter, inner membrane permease protein ZnuB
Operon zinT
  Sites: TATTGAGAATCGTTCTCATTT at -92 (score 6.2); TATTGAGAACGATTCCCAATA at -60 (score 6)
  zinT (BLA_0171): Candidate zinc-binding lipoprotein ZinT

Regulon: Zur regulon
Biological process: Zinc homeostasis
Effector: Zinc ion, (Zn2+)
Regulator family: FUR
Regulator locus tag: BLA_1123
Regulog: Zur - Bifidobacteriaceae
